DDOST (dolichyl-diphosphooligosaccharide--protein glycosyltransferase)
Signalling relations curated in SPIKE. Organism: Homo sapiens.

- Interacts with: MAGEA6 (Y2H) [PMID 17145710, 17353931]; ARF6 (Y2H) [PMID 17145710]; TNFRSF1B (Y2H) [PMID 14743216, 17145710]; TNFRSF1A (Y2H) [PMID 14743216, 17145710]; MCC (Y2H) [PMID 17145710]; DUSP26 (IP) [PMID 17353931]; EIF6 (Y2H) [PMID 17145710, 17353931]; SAP18 (Y2H) [PMID 17145710, 17353931]; STYXL1 (Y2H) [PMID 17145710]; TMBIM4 (Y2H) [PMID 17145710, 17353931]; SMYD3 (Y2H) [PMID 17145710, 17353931]; PTP4A3 (Y2H) [PMID 17145710, 17353931]; RFXANK (Y2H) [PMID 17145710, 17353931]; RPN1 (IP) [PMID 16713569]; HLA-B (Y2H) [PMID 17145710, 17353931]; GSTK1 (Y2H) [PMID 17145710, 17353931]; PGRMC1 (Y2H) [PMID 17145710, 17353931]